Caption: A schematic representation of the proposed inflammatory pathway that is involved in exacerbation of ischemic brain injury in the absence of STEP. The arrows in red indicates inhibition of the signaling pathway by the STEP-peptide mimetic. (For interpretation of the references to color in this figure legend, the reader is referred to the web version of this article.)
Paper: Regulation of post-ischemic inflammatory response: A novel function of the neuronal tyrosine phosphatase STEP. Sathyanarayanan Rajagopal, et al. Brain Behav Immun. ;93:141-155. PMC7979508, F9
Pathway figure: Post-ischemic inflammatory response: A novel function of the neuronal tyrosine phosphatase STEP
